PI3K/Akt pathway
Involvement of the PI3K/Akt Pathway in Myxoid/Round Cell Liposarcoma. Elizabeth G. Demicco, et al. Mod Pathol. 2012 Feb;25(2):212-221. PMC3266971, Figure 1

PI3K/Akt pathway. Binding of growth factor to a receptor tyrosine kinase, such as IGF1R, activates PI3K, which phosphorylates a signaling molecule, phospatidyl inositol (PIP2), to its active form (PIP3). This in turn triggers a subsequent signaling cascade via Akt that results in phosphorylation of downstream targets such as S6 and 4EBP1. PI3K signaling is inhibited by PTEN, which dephosphorylates PIP3 to PIP2, thereby returning it to the inactive state.

Automatic matches of the figure's words to Homo sapiens gene names (unchecked): PIK3CG, PIK3CB, PIK3R3, PIK3CA, AKT1, PIK3CD, AKT3, PIK3R4, PIK3R6, PIK3R5, AKT2, PTEN, EIF4EBP1
